Pathway figure: Signaling networks involved in Ras-driven oncogenesis
Paper: The effects of mutant Ras proteins on the cell signalome. Tamás Takács, et al. Cancer Metastasis Rev. 2020;39(4):1051-1065. PMC7680337, F3
Possible Homo sapiens genes, matched automatically to the figure's text: TIAM1, RALGDS, RASSF1

Caption: Signaling networks involved in Ras-driven oncogenesis. This figure summarizes the core members of the signaling pathways radiating from mutant Ras. The two robust Ras-driven signaling routes are the RAF/MEK/ERK and PI3K/AKT pathways, which regulate diverse cellular processes, particularly cell proliferation and cell survival regulation, respectively. Other Ras activation-dependent signaling routes are less studied. The TIAM1/RAC/PAK pathway primarily controls cytoskeleton rearrangement in certain cells, and the RalGDS/Ral pathway mostly influences membrane trafficking. The NORE1/RASSF1/MST signaling pathway is a regulator of cell death processes. Mutant Ras can also mediate signaling via PLC/PKC molecules to influence Ca+-dependent signaling in cancer cells
